3-methyl-2-oxobutanoate hydroxymethyltransferase (panB, b0134, UniProt P31057); also called Ketopantoate hydroxymethyltransferase, KPHMT

Organism: Escherichia coli K-12 MG1655
EC: 2.1.2.11
Location: Cytoplasm (Potential)
General function: Involved in 3-methyl-2-oxobutanoate hydroxymethyltransferase activity
Specific function: Catalyzes the reversible reaction in which hydroxymethyl group from 5,10-methylenetetrahydrofolate is tranferred onto alpha-ketoisovalerate to form ketopantoate

Reactions:
a-Ketoisovaleric acid + 5,10-Methylene-THF + Water => Tetrahydrofolic acid + 2-dehydropantoate + 2-Dehydropantoate

Metabolites:
2-Dehydropantoate; 5,10-Methylene-THF; a-Ketoisovaleric acid; alpha-Ketoisovaleric acid; Tetrahydrofolic acid; Water

Gene Ontology:
Function: 3-methyl-2-oxobutanoate hydroxymethyltransferase activity; catalytic activity; glycine hydroxymethyltransferase activity; hydroxymethyl-, formyl- and related transferase activity; methyltransferase activity; transferase activity; transferase activity, transferring one-carbon groups
Process: cellular metabolic process; coenzyme biosynthetic process; coenzyme metabolic process; cofactor metabolic process; metabolic process; pantothenate biosynthetic process

References:
PMID 9278503, PMID 8202364, PMID 16738553, PMID 8096212, PMID 9298646, PMID 776976, PMID 12906829